Complex: Nos3-Calmodulin complex
Species: Rattus norvegicus
Database: CORUM
Functions: regulation of nitrogen utilization; regulation of nitrogen compound metabolic process; nitric oxide mediated signal transduction; calcium-mediated signaling
Purification: anti bait coimmunoprecipitation
Reference: PMID 9856995

Subunits (2):
- Calm1 (calmodulin 1): Calmodulin
- Fblim1 (filamin binding LIM protein 1): Nitric oxide synthase, endothelial
